# C1a-C1a:N1y+*-*+S2a:*-*
KEGG reaction class RC02892 (atom-type changes at the reaction centre, the different atoms and the matched atoms)

[Substrate-product pairs]
* 2-(Methylthio)ethanesulfonate / 5-Methyl-H4SPT
* 2-(Methylthio)ethanesulfonate / 5-Methyl-5,6,7,8-tetrahydromethanopterin

[Reactions]
* 5-Methyl-H4SPT + Coenzyme M + 2 Sodium cation(side 1) <=> Tetrahydrosarcinapterin + 2-(Methylthio)ethanesulfonate + 2 Sodium cation(side 2) (R12291)
* 5-Methyl-5,6,7,8-tetrahydromethanopterin + Coenzyme M + 2 Sodium cation(side 1) <=> 5,6,7,8-Tetrahydromethanopterin + 2-(Methylthio)ethanesulfonate + 2 Sodium cation(side 2) (R04347)

[Orthologs]
* tetrahydromethanopterin S-methyltransferase subunit A [EC:7.2.1.4] (K00577)
* tetrahydromethanopterin S-methyltransferase subunit B [EC:7.2.1.4] (K00578)
* tetrahydromethanopterin S-methyltransferase subunit C [EC:7.2.1.4] (K00579)
* tetrahydromethanopterin S-methyltransferase subunit D [EC:7.2.1.4] (K00580)
* tetrahydromethanopterin S-methyltransferase subunit E [EC:7.2.1.4] (K00581)
* tetrahydromethanopterin S-methyltransferase subunit F [EC:7.2.1.4] (K00582)
* tetrahydromethanopterin S-methyltransferase subunit G [EC:7.2.1.4] (K00583)
* tetrahydromethanopterin S-methyltransferase subunit H [EC:7.2.1.4] (K00584)
